Multi-label ℓ2-regularized logistic regression for predicting activation/inhibition relationships in human protein-protein interaction networks
Multi-label ℓ2-regularized logistic regression for predicting activation/inhibition relationships in human protein-protein interaction networks. Suyu Mei, et al. Sci Rep. 2016;6:36453. PMC5098220, F2

Only the PPIs that are predicted with novel activation/inhibition relationships are illustrated, and the other PPIs in AR signalling pathway are omitted. The green line stands for activation and the red line stands for inhibition. The sinewave green line stands for the verified activations.

Text mining of the figure suggests these Homo sapiens genes: NR3C1, RUNX1, BRCA1, SPDEF, CDC25B, MDM2, RAC3, IL6ST, PIK3R2, JUN, GSN, HDAC1, ERCC2, GTF2H1, PIK3R1, RB1, SRY, ATF2, CDK7, CREBBP, GTF2H2, PAK6, CCNH, AR, NR2C2, PXN, CREB1, CCNE1, SP1, RAD54L2, CDK11B, HSPA1A, PIAS1, RAN, ETV5, CCND3, RANBP9, SRC, CDC25A, EGFR, PIAS2, PRMT1, NCOA2, NSD1, FOXO1, ESR1, NRIP1
